MNXR183044: reaction in the MetaNetX namespace

Reaction: UDP (MNXM1102128) + (GlcNAc)4(Man)3(Asn)1 (MNXM728828) = UDP-N-acetyl-alpha-D-glucosamine (MNXM1104529) + (GlcNAc)3(Man)3(Asn)1 (MNXM729128)
Not balanced or not checked.
Compounds:
- UDP (MNXM1102128; chebi:58223), C9H11N2O12P2, charge -3, SMILES O=C1C=CN([C@@H]2O[C@H](COP(=O)([O-])OP(=O)([O-])[O-])[C@@H](O)[C@H]2O)C(=O)N1
- (GlcNAc)4(Man)3(Asn)1 (MNXM728828; seedM:cpd21512)
- UDP-N-acetyl-alpha-D-glucosamine (MNXM1104529; chebi:57705), C17H25N3O17P2, charge -2, SMILES CC(=O)N[C@H]1[C@@H](OP(=O)([O-])OP(=O)([O-])OC[C@H]2O[C@@H](N3C=CC(=O)NC3=O)[C@H](O)[C@@H]2O)O[C@H](CO)[C@@H](O)[C@@H]1O
- (GlcNAc)3(Man)3(Asn)1 (MNXM729128; seedM:cpd21511)

The same reaction in each source database:
- ModelSEED rxn39575: UDP-N-acetylglucosamine + (GlcNAc)3(Man)3(Asn)1 = UDP + (GlcNAc)4(Man)3(Asn)1
